# References for The Autophagosomal Phospholipid Transmembrane Translocase (Atg9) Family (TC 9.A.79)

Arlt, H., B. Raman, Y. Filali-Mouncef, Y. Hu, A. Leytens, R. Hardenberg, R. Guimarães, F. Kriegenburg, M. Mari, I.I. Smaczynska-de Rooij, K.R. Ayscough, J. Dengjel, C. Ungermann, and F. Reggiori. (2023). The dynamin Vps1 mediates Atg9 transport to the sites of autophagosome formation. J. Biol. Chem. 299: 104712.
Chumpen Ramirez, S., R. Gómez-Sánchez, P. Verlhac, R. Hardenberg, E. Margheritis, K. Cosentino, F. Reggiori, and C. Ungermann. (2022). --Atg9 interactions via its transmembrane domains are required for phagophore expansion during autophagy. Autophagy 1-20. [Epub: Ahead of Print]
Coudevylle, N., B. Banaś, V. Baumann, M. Schuschnig, A. Zawadzka-Kazimierczuk, W. Koźmiński, and S. Martens. (2022). Mechanism of Atg9 recruitment by Atg11 in the cytoplasm-to-vacuole targeting pathway. J. Biol. Chem. 298: 101573. [Epub: Ahead of Print]
Millard, E. and S.A. Tooze. (2025). ATG9 Not Just an Autophagy Related Protein. J. Mol. Biol. 437: 169288.
Nakao, H. and M. Nakano. (2022). Flip-Flop Promotion Mechanisms by Model Transmembrane Peptides. Chem Pharm Bull (Tokyo) 70: 519-523.
Orii, M., T. Tsuji, Y. Ogasawara, and T. Fujimoto. (2021). Transmembrane phospholipid translocation mediated by Atg9 is involved in autophagosome formation. J. Cell Biol. 220:.
Xu, P., T. Zhang, F. Yu, L. Guo, and Y. Yang. (2025). ATG9 promotes autophagosome formation through interaction with LC3. Biochem. Biophys. Res. Commun. 747: 151254.